IKZF1: innate immunity interactions
Curated in InnateDB. Organism: Homo sapiens.

- BTK interacts with IKZF1 (physical association). anti bait coimmunoprecipitation, precursor B cell, PMID 23977012
- BYSL interacts with IKZF1 (physical association). two hybrid, PMID 25416956
- GATA3 interacts with IKZF1 (physical association; IKZF1 dna). chromatin immunoprecipitation assay, T-helper 1 cell, peripheral blood, PMID 23232398
- GZMB interacts with IKZF1 (physical association). electrophoretic mobility shift assay, peripheral blood mononuclear cell, PMID 9857074
- IKZF1 interacts with CD3D (physical association; CD3D dna). electrophoretic mobility shift assay, peripheral blood mononuclear cell, PMID 9857074
- IKZF1 interacts with CDKN1A (physical association; CDKN1A dna). chromatin immunoprecipitation assay, epithelial cell of lung, lung adenocarcinoma cell line, PMID 24522918
- IKZF1 interacts with EBF1 (physical association; EBF1 dna). chromatin immunoprecipitation assay, epithelial cell of lung, lung adenocarcinoma cell line, PMID 24522918
- IKZF1 interacts with MCL1 (physical association; MCL1 dna). chromatin immunoprecipitation assay, B cell, B-lymphoblastoid cell line, PMID 24522918
- TBX21 interacts with IKZF1 (physical association; IKZF1 dna). chromatin immunoprecipitation assay, T-helper 1 cell, peripheral blood, PMID 23232398